Ortholog: U6 snRNA-associated Sm-like protein LSm3
KEGG ortholog K12622
Symbol: LSM3

## Pathways
RNA degradation (map03018)
Spliceosome (map03040)

## Functional classification
KEGG Orthology (KO) > Brite Hierarchies > Protein families: genetic information processing > Messenger RNA biogenesis
KEGG Orthology (KO) > Brite Hierarchies > Protein families: genetic information processing > Spliceosome
Messenger RNA biogenesis > Eukaryotic type > mRNA surveillance and transport factors > mRNA cycle factors > P-body specific factors
Messenger RNA biogenesis > Eukaryotic type > mRNA degradation factors > 5'-3' decay > Lsm complex
Spliceosome > Complex B > U4/U6.U5 tri-snRNP components > LSm proteins
Spliceosome > Complex C > U2 snRNP components > LSm proteins

## Genes in model organisms
Homo sapiens (human): LSM3
Mus musculus (house mouse): Lsm3
Drosophila melanogaster (fruit fly): LSm3
Caenorhabditis elegans (nematode): lsm-3
Saccharomyces cerevisiae (budding yeast): LSM3
Arabidopsis thaliana (thale cress): LSM3A, LSM3B
Rattus norvegicus (rat): Lsm3
Danio rerio (zebrafish): lsm3
Schizosaccharomyces pombe (fission yeast): lsm3
Oryza sativa japonica (Japanese rice): 4325074

## Cross-references
COG: COG1958

## References
Kufel J et al. Nuclear pre-mRNA decapping and 5' degradation in yeast require the Lsm2-8p complex. Mol Cell Biol 24:9646-57 (2004) doi:10.1128/MCB.24.21.9646-9657.2004
